lucifer yellow
Rattus norvegicus, Comparative Toxicogenomics Database, MeSH C017475

Effects on cell and tissue processes:
- [Deoxycholic Acid results in increased transepithelial transport] which results in increased transport of lucifer yellow, in Cecum, Intestinal Mucosa (PMID 35584729)
- [Deoxycholic Acid results in increased transepithelial transport] which results in increased transport of lucifer yellow, in Colon, Intestinal Mucosa (PMID 35584729)
- [Taurocholic Acid results in increased transepithelial transport] which results in increased transport of lucifer yellow, in Ileum, Intestinal Mucosa (PMID 35584729)
- [Y 27632 results in decreased transepithelial transport] which results in decreased transport of lucifer yellow, in Ileum (PMID 35584729)
